The NADP-ME type of C4 pathway in sorghum and maize
Comparative genomic analysis of C4 photosynthetic pathway evolution in grasses. Xiyin Wang, et al. Genome Biol. 2009;10(6):R68-R68. PMC2718502, F1

The NADP-ME type of C4 pathway in sorghum and maize. CA, carboxylating anhydrase; MDH, malate dehydrogenase; ME, malic enzyme; OAA, oxaloacetate; PEPC, phosphoenolpyruvate carboxylase; PPCK, PEPC kinase; PPDK, pyruvate orthophosphate dikinase; PPDK-RP, PPDK regulatory protein; TP, transit peptide.

Candidate Mus musculus genes, from OCR of the figure and alias matching: C3, tp, Pepc
